A KEGG ortholog group

[Functional classification]
KEGG Orthology (KO) > Brite Hierarchies > Protein families: genetic information processing > Transcription machinery
KEGG Orthology (KO) > Brite Hierarchies > Protein families: genetic information processing > Chromosome and associated proteins
Transcription machinery > Eukaryotic type > RNA polymerase II system > Coactivators > RSC complex
Chromosome and associated proteins > Eukaryotic type > Chromatin remodeling factors > RSC complex

Name of this ortholog: chromatin structure-remodeling complex subunit RSC3/30
KEGG ortholog K11758
Symbol: RSC3_30

[Genes in model organisms]
Saccharomyces cerevisiae (budding yeast): RSC3, RSC30

[References]
Wilson B et al. The RSC chromatin remodeling complex bears an essential fungal-specific protein module with broad functional roles. Genetics 172:795-809 (2006) doi:10.1534/genetics.105.047589
